ECM proteoglycans

Organism: Homo sapiens
Source: Reactome R-HSA-3000178; GO: extracellular matrix organization (GO:0030198)

Proteoglycans are major components of the extracellular matrix. In cartilage the matrix constitutes more than 90% of tissue dry weight. Proteoglycans are proteins substituted with glycosaminoglycans (GAGs), linear polysaccharides consisting of a repeating disaccharide, generally of an acetylated amino sugar alternating
with a uronic acid. Most proteoglycans are located in the extracellular
space. Proteoglycans are highly diverse, both in terms of the core proteins and the subtypes of GAG chains, namely chondroitin sulfate (CS), keratan sulfate (KS), dermatan sulfate (DS) and heparan sulfate (HS). Hyaluronan is a non-sulfated GAG whose molecular weight runs into millions of Dalton; in articular cartilage, a single hyaluronan molecule can hold upto 100 aggrecan molecules and these aggregates are stabilized by a link protein.
Evidence (PubMed): 21307119

Parent pathway: Extracellular matrix organization

Steps (the source gives no order):

Step 1. BGN binds Collagen types II, III
Inputs: Collagen types II, III + BGN
Outputs: BGN:Collagen types II, III
Takes place in: extracellular region
Biglycan (BGN) is a member of the small leucine-rich repeat proteoglycan family (SLRPs) which also includes decorin, fibromodulin (Hedlund et al. 1994 - binding to collagen II), lumican and asporin (Hedbom & Heinegard 1993, Ezura et al. 2000). All appear to be involved in collagen fibril formation and matrix assembly (Ameye & Young 2002).
BGN-deficient mice exhibit larger and irregular fibrils leading to thin dermis and reduced bone mass (Corsi et al. 2002, Xu et al. 1998). BGN binds collagen types I (Schönherr et al. 1995), II (Bovine, using pig BGN - Vynios et al. 2001, Bovine, using bovine BGN - Douglas et al. 2008), III (Bovine, using bovine BGN - Douglas et al. 2008), VI (Wiberg et al. 2001) and IX (Chen et al. 2006 - species source of collagen/BGN unknown).
Where:
  Collagen types II, III = any of Collagen type II fibril, Collagen type III fibril
  BGN = any of C4S-BGN, C6S-BGN, CSE-BGN
  C4S-BGN: with O-xylosyl-L-serine
  C6S-BGN: with O-xylosyl-L-serine
  CSE-BGN: with O-xylosyl-L-serine
  BGN:Collagen types II, III = complex of Collagen types II, III, BGN
Evidence (PubMed): 11698112, 11259413, 12102052, 9731537, 16293224, 17635036, 7852349

Step 2. AGRN binds Alpha-dystroglycan
Inputs: DAG1(30-653) + AGRN(30-2068)
Outputs: AGRN:Alpha-dystroglycan
Takes place in: extracellular region
Agrin (AGRN) is a multidomain heparan sulfate proteoglycan found in basement membranes, named for its ability to promote aggregation of AChR clusters on the muscle surface directly beneath the nerve terminal (Nitkin et al. 1987). It is a critical organizer of postsynaptic differentiation at the skeletal neuromuscular junction; synaptogenesis is profoundly disrupted in its absence (Gautam et al. 1996, Daniels 2012). Two alternate N-termini exist with differential expression, tissue localization and function. The secreted and predominant longer LN form (Burgess et al. 2000) starts with a secretion signal sequence and a laminin-binding domain (Denzer et al. 1995, Kammerer et al. 1999); the shorter SN form associates with the plasma membrane (Burgess et al. 2000, Neumann et al. 2001). Following the SN or LN regions are 8 follistatin repeats, known to bind growth factors and inhibit proteases in other proteins. The central region has two repeats homologous to domain III of laminin. The C-terminal portion, which is responsible for the molecule's known signaling functions, contains four EGF repeats and three LG (G) domains homologous to those found in laminin alpha chains, neurexins and slits (Timpl et al. 2000).
The LG domains of AGRN bind alpha-dystroglycan (Yamada et al. 1996, Gee et al. 1994, Bowen et al. 1996, Campanelli et al. 1996, Gesemann et al. 1996, Hopf & Hoch 1996).
Where:
  AGRN:Alpha-dystroglycan = complex of DAG1(30-653), AGRN(30-2068)
Evidence (PubMed): 11161480, 9151673, 8607994, 10581249, 2826489, 8653788, 8798547, 10963991, 8205617, 8625852, 11018052, 8656273, 8617807, 22414531

Step 3. AGRN binds LRP4:MUSK
Inputs: LRP4:MUSK [plasma membrane] + AGRN(30-2068) [extracellular region]
Outputs: AGRN:LRP4:MUSK [plasma membrane]
Agrin (AGRN) is a large multidomain heparan sulfate proteoglycan found in basement membranes, named for its ability to promote aggregation of AChR clusters on the muscle surface directly beneath the nerve terminal (Nitkin et al. 1987). It is a critical organizer of postsynaptic differentiation at the skeletal neuromuscular junction; synaptogenesis is profoundly disrupted in its absence (Gautam et al. 1996). Two alternate N termini exist with differential expression, tissue localization and function. The predominant longer LN form (Burgess et al. 2000) starts with a secretion signal sequence and a laminin-binding domain (Denzer et al. 1995, Kammerer et al. 1999); the shorter SN form associates with the plasma membrane (Burgess et al. 2000, Neumann et al. 2001). Following the SN or LN regions are 8 follistatin repeats, known to bind growth factors and inhibit proteases in other proteins. The central region has two repeats homologous to domain III of laminin. The C-terminal portion, which is responsible for the molecule's known signaling functions, contains four EGF repeats and three LG (G) domains homologous to those found in laminin alpha chains, neurexins and slits (Timpl et al. 2000).
AGRN binds a complex of the tyrosine kinase receptor MuSK, which is responsible for mediating agrin's ability to cluster AChR (Glass et al. 1996, Sanes & Lichtman 2001, Burden et al. 2003) and the coreceptor LRP4 (Kim et al. 2008, Zhang et al. 2008, Zong et al. 2012).
Where:
  LRP4:MUSK = complex of 2 MUSK, 2 LRP4
  AGRN:LRP4:MUSK = complex of LRP4:MUSK, AGRN(30-2068)
Evidence (PubMed): 11161480, 9151673, 10581249, 2826489, 8653788, 10963991, 11715056, 18848351, 8653787, 11018052, 18957220, 12830150, 22302937

Step 4. IBSP binds collagen type I
Inputs: IBSP + Collagen type I fibril
Outputs: IBSP:Collagen type I fibril
Takes place in: extracellular region
Bone sialoprotein 2 (IBSP) is an anionic phosphorylated glycoprotein expressed almost exclusively in mineralized tissues. It is a potent nucleator of hydroxyapatite formation. The binding of IBSP to collagen is thought to be important for the initiation of bone mineralization and in the adhesion of bone cells to the mineralized matrix (Fujisawa et al. 1995, Tye et al. 2005).
Where:
  IBSP:Collagen type I fibril = complex of IBSP, Collagen type I fibril
Evidence (PubMed): 15703183, 7736323

Step 5. AGRN binds Beta amyloid fibril via GAG chains
Inputs: Beta amyloid fibril + AGRN(30-2068)
Outputs: AGRN:Beta amyloid fibril
Takes place in: extracellular region
Several agrin (AGRN) ligands require the presence of heparan-sulfate GAG sidechains and probably represent interactions with them. Extracellular ligands include Beta-amyloid (Donahue et al. 1999, Cotman et al. 2000). Other ligands (unconfirmed in humans) include alpha-synuclein fibrils (chicken - Liu et al. 2005), HB-GAM/pleiotropin (Dagget et al. 1996), thrombospondin and FGF2 (Cotman et al. 1999).
Where:
  AGRN:Beta amyloid fibril = complex of Beta amyloid fibril, AGRN(30-2068)
Evidence (PubMed): 16037493, 10328953, 10339611, 10673326, 9026315

Step 6. Tenascins C, R, (X, N) bind lecticans
Inputs: Tenascins C, R, (X, N) + Lecticans
Outputs: Tenascins C, R, (X, N):Lecticans
Takes place in: extracellular region
Tenascins are a family of 4 oligomeric extracellular glycoproteins, tenascin (TN) C, R, X, and N (also called W). In rotary shadowing images TNC is seen as a symmetrical structure called a hexabrachion (Erickson & Iglesias 1984). This hexamer is formed from initial trimers (Kammerer et al. 1988). All members of the family are believed able to form trimers but only C, R and W have the extra cysteine required for form hexamers. All have amino-terminal heptad repeats, epidermal growth factor (EGF)-like repeats, fibronectin type III domain repeats, and a carboxyl-terminal fibrinogen-like globular domain (Hsia & Schwartzbauer 2005). TNC was the first family member to be discovered and is the best characterised. Its subunits vary greatly in size (between 190 and 330 kDa of the tenascin-C monomer) due to glycosylation and splicing isoforms (Joester & Faissner 1999). During embryonic development TNC is expressed in neural, skeletal, and vascular tissues. In adults it is detectable only in tendon and tissues undergoing remodeling processes such as wound repair and neovascularization, or in pathological processes such as inflammation and tumorigenesis (Midwood & Orend 2009). TNR forms dimers and trimers (Norenberg et al. 1992) and is expressed only in the developing and adult central nervous system. TNC and TNR-null mice (single and double knock-outs) have surprisingly normal gross phenotypes, but exhibit behavioural and wound healing abnormalities (Mackie & Tucker 1999, Montag-Sallaz & Montag 2003). TNX is the largest member of the family and is widely expressed during development, but in adults is limited to musculoskeletal, cardiac, and dermal tissue. It can form trimers, though it lacks the amino-terminal cysteine residues involved in hexamer formation. It is clearly associated with a variant of a heritable connective tissue disorder known as Ehler-Danlos Syndrome, which is associated with fibrillar collagen defects (Burch et al. 1997, Mao et al. 2002). TNY is thought to be an avian orthologue of TNX (Chiquet-Ehrismann 2004). TNN, first identified in zebrafish (Weber et al. 1998), is the least well characterized member of the tenascin family. It forms hexamers (Degen et al. 2007) and is expressed in developing skeletal tissue and neural crest cells, a pattern that partially overlaps with TNC.
TNC and TNR bind to members of the lectican family, a class of extracellular chondroitin sulfate proteoglycans consisting of aggrecan, versican, brevican and neurocan. TNC binds aggrecan (Lundell et al. 2004), versican (Tsujii et al. 2006) and neurocan (Milev et al. 1994, Grumet et al. 1994, Rauch et al. 1997). TNR binds aggrecan (Aspberg et al. 1997, Lundell et al. 2004), versican (Aspberg et al. 1995, 1997), brevican Aspberg et al. 1997, Hagihara et al. 1999) and neurocan (Aspberg et al. 1997).
Where:
  Tenascins C, R, (X, N) = any of Tenascin-C hexamer, Tenascin-R trimer, Tenascin-X trimer, Tenascin-N hexamer
  Tenascin-C hexamer = complex of 6 TNC
  Tenascin-R trimer = complex of 3 TNR
  Tenascin-X trimer = complex of 3 TNXB
  Tenascin-N hexamer = complex of 2 Tenascin-N trimer
  Tenascin-N trimer = complex of 3 TNN
  Lecticans = any of ACAN, Versican, Brevican, Neurocan
  ACAN = any of KS(2),C4S-ACAN, KS(2),C6S-ACAN, KS(2),CSE-ACAN
  KS(2),C4S-ACAN: with N4-(N-acetylamino)glucosyl-L-asparagine, O-xylosyl-L-serine
  KS(2),C6S-ACAN: with N4-(N-acetylamino)glucosyl-L-asparagine, O-xylosyl-L-serine
  KS(2),CSE-ACAN: with N4-(N-acetylamino)glucosyl-L-asparagine, O-xylosyl-L-serine
  Versican = any of C4S-VCAN, C6S-VCAN, CSE-VCAN, D2,4(S)2-VCAN, D2,4,4(S)3-VCAN, D4S-VCAN
  C4S-VCAN: with O-xylosyl-L-serine
  C6S-VCAN: with O-xylosyl-L-serine
  CSE-VCAN: with O-xylosyl-L-serine
  D2,4(S)2-VCAN: with O-xylosyl-L-serine
  D2,4,4(S)3-VCAN: with O-xylosyl-L-serine
  D4S-VCAN: with O-xylosyl-L-serine
  Brevican = any of C4S-BCAN, C6S-BCAN, CSE-BCAN, D2,4(S)2-BCAN, D2,4,4(S)3-BCAN, D4S-BCAN(23-911)
  C4S-BCAN: with O-xylosyl-L-serine
  C6S-BCAN: with O-xylosyl-L-serine
  CSE-BCAN: with O-xylosyl-L-serine
  D2,4(S)2-BCAN: with O-xylosyl-L-serine
  D2,4,4(S)3-BCAN: with O-xylosyl-L-serine
  D4S-BCAN(23-911): with O-xylosyl-L-serine
  Neurocan = any of _NCAN, D4S-NCAN
  _NCAN: with O-xylosyl-L-serine
  D4S-NCAN: with O-xylosyl-L-serine
  Tenascins C, R, (X, N):Lecticans = complex of Tenascins C, R, (X, N), Lecticans
Evidence (PubMed): 10358070, 7479846, 9294172, 6482952, 9288108, 15932878, 10414531, 19838819, 9182584, 9341124, 12882316, 9552162, 7512960, 10547346, 9553121, 15094113, 15296743, 1375037, 17909022, 11925569, 16493581

Step 7. SPARC binds Collagen type I fibril, hydroxylapatite and Ca2+
Inputs: Ca2+ + Hydroxyapatite + SPARC + Collagen type I fibril
Outputs: Collagen type I fibril:SPARC:Hydroxylapatitie:Ca2+
Takes place in: extracellular region
Secreted protein acidic and rich in cysteine (SPARC), also known as osteonectin or BM-40, binds Collagen type I, hydroxyapatite and Ca2+, suggesting a role in the mineralization of bone and cartilage (Termine et al. 1981). It is expressed by osteoblasts, odontoblasts, and many other cell types (Romanowski et al. 1990, Mundlos et al. 1992, Papagerakis et al. 2002). SPARC expression has been used to follow the progression of osteoblast cytodifferentiation.
Where:
  Hydroxyapatite = hydroxylapatite
  Collagen type I fibril:SPARC:Hydroxylapatitie:Ca2+ = complex of Ca2+, Hydroxyapatite, SPARC, Collagen type I fibril
Evidence (PubMed): 7034958, 11856645, 2790009, 1552170, 2364322

Step 8. Decorin binds collagens
Inputs: DCN + Decorin-binding collagens
Outputs: DCN:Collagen type I, II, III, VI fibrils
Takes place in: extracellular region
Decorin (DCN) belongs to the small leucine-rich repeat proteoglycan family (SLRPs) which also includes biglycan, fibromodulin (Hedlund et al. 1994 - binding to collagen II), lumican and asporin (Hedbom & Heinegard 1993, Ezura et al. 2000). Fibromodulin and lumican bind the same site while the binding site for decorin is distinct (Hedbom & Heinegard 1993). All appear to be involved in collagen fibril formation and matrix assembly (Ameye & Young 2002, Kalamajski & Oldberg 2010). DCN consists of a core protein of approximately 40 kDa attached to a single chondroitin or dermatan sulfate glycosaminoglycan (GAG) chain. It interacts with collagen types I, II (Vogel et al. 1984), III (Witos et al. 2011), V (Whinna et al. 1993), VI (Bidanset et al. 1992) and XIV (Ehnis et al. 1997). It binds collagen I and II near the N-terminus, placing it at the 'd' band gap in the fibril structure (Kalamajski et al. 2007). The binding site for DCN on collagen XIV is in the NH2-terminal fibronectin type III repeat. In addition, an auxiliary binding site located COOH-terminally to this fibronectin type III repeat interacts with the glycosaminoglycan component of DCN.
DCN binding regulates fibrillogenesis (Vogel et al. 1984, Orgel et al. 2006). One molecule of DCN interacts with four to six collagen molecules. The interaction is between collagen and the core protein, not the GAG chain, and is more likely to involve the monomeric, not dimeric form (Orgel et al. 2009). Fibronectin (Winnemoller et al. 1991) and thrombospondin-1 (Winnemoller et al. 1992) are also DCN interactors. DCN acts as a sink for all three isoforms of TGF-Beta, binding them when already bound to collagen (Markmann et al. 2000). Degradation of DCN by matrix metalloproteinases MMP-2, -3 or -7 results in release of TGF-beta (Imai et al. 1997). In addition, DCN binds to EGFR (Iozzo et al. 1999) causing prolonged down-regulation of EGFR-mediated mobilization of intracellular calcium (Csordás et al. 2000).
Where:
  Decorin-binding collagens = any of Collagen type I fibril, Collagen type II fibril, Collagen type III fibril, Collagen type VI fibril
  DCN:Collagen type I, II, III, VI fibrils = complex of DCN, Decorin-binding collagens
Evidence (PubMed): 9148753, 7921539, 12213783, 20080181, 11076963, 9252349, 10913155, 8440685, 11102752, 16751282, 1468447, 9988678, 1544908, 8262971, 2059554, 19753304, 21789315, 1827765, 17426031, 6439184

Step 9. BGN binds Collagen types I, VI, (IX)
Inputs: Collagen types I, VI, (IX) + BGN
Outputs: BGN:Collagen types I, VI, (IX)
Takes place in: extracellular region
Biglycan is a member of the small leucine-rich repeat proteoglycan family (SLRPs) which also includes decorin, fibromodulin (Hedlund et al. 1994 - binding to collagen II), lumican and asporin (Hedbom & Heinegard 1993, Ezura et al. 2000). All appear to be involved in collagen fibril formation and matrix assembly (Ameye & Young 2002).
Biglycan binds collagen types I (Schönherr et al. 1995), II (Bovine, using pig byglycan - Vynios et al. 2001, Bovine, using bovine biglycan - Douglas et al. 2008), III (Bovine, using bovine biglycan - Douglas et al. 2008), VI (Wiberg et al. 2001, 2002, human) and IX (Chen et al. 2006 - species source of collagen/biglycan unknown).
Where:
  Collagen types I, VI, (IX) = any of Collagen type I fibre, Collagen type VI network, Collagen type IX
  Collagen type IX = complex of Collagen alpha-2(IX) chains, Collagen alpha-3(IX) chains, Collagen alpha-1(IX) chains
  Collagen alpha-2(IX) chains = any of 3x4Hyp-3Hyp-GalHyl-COL9A2, 3x4Hyp-3Hyp-5Hyl-COL9A2, 3x4Hyp-3Hyp-GlcGalHyl-COL9A2, 3x4Hyp-3Hyp-COL9A2, 3x4Hyp-GalHyl-COL9A2, 3x4Hyp-5Hyl-COL9A2, 3x4Hyp-GlcGalHyl-COL9A2, 3x4Hyp-COL9A2, GalHyl-COL9A2, 5Hyl-COL9A2, COL9A2, GlcGalHyl-COL9A2
  3x4Hyp-3Hyp-GalHyl-COL9A2: with 3 x (2S,4R)-4-hydroxyproline, (2S,3S)-3-hydroxyproline, O5-galactosyl-L-hydroxylysine
  3x4Hyp-3Hyp-5Hyl-COL9A2: with 3 x (2S,4R)-4-hydroxyproline, (2S,3S)-3-hydroxyproline, (2S,5R)-5-hydroxylysine
  3x4Hyp-3Hyp-GlcGalHyl-COL9A2: with 3 x (2S,4R)-4-hydroxyproline, (2S,3S)-3-hydroxyproline, O5-glucosylgalactosyl-L-hydroxylysine
  3x4Hyp-3Hyp-COL9A2: with 3 x (2S,4R)-4-hydroxyproline, (2S,3S)-3-hydroxyproline
  3x4Hyp-GalHyl-COL9A2: with 3 x (2S,4R)-4-hydroxyproline, O5-galactosyl-L-hydroxylysine
  3x4Hyp-5Hyl-COL9A2: with 3 x (2S,4R)-4-hydroxyproline, (2S,5R)-5-hydroxylysine
  3x4Hyp-GlcGalHyl-COL9A2: with 3 x (2S,4R)-4-hydroxyproline, O5-glucosylgalactosyl-L-hydroxylysine
  3x4Hyp-COL9A2: with 3 x (2S,4R)-4-hydroxyproline
  GalHyl-COL9A2: with O5-galactosyl-L-hydroxylysine
  5Hyl-COL9A2: with (2S,5R)-5-hydroxylysine
  GlcGalHyl-COL9A2: with O5-glucosylgalactosyl-L-hydroxylysine
  Collagen alpha-3(IX) chains = any of 3x4Hyp-3Hyp-GalHyl-COL9A3, 3x4Hyp-3Hyp-5Hyl-COL9A3, 3x4Hyp-3Hyp-GlcGalHyl-COL9A3, 3Hyp-4Hyp-COL9A3, 3x4Hyp-GalHyl-COL9A3, 3x4Hyp-5Hyl-COL9A3, 3x4Hyp-GlcGalHyl-COL9A3, 3x4Hyp-COL9A3, GalHyl-COL9A3, 5Hyl-COL9A3, COL9A3, GlcGalHyl-COL9A3
  3x4Hyp-3Hyp-GalHyl-COL9A3: with (2S,3S)-3-hydroxyproline, 3 x (2S,4R)-4-hydroxyproline, O5-galactosyl-L-hydroxylysine
  3x4Hyp-3Hyp-5Hyl-COL9A3: with (2S,3S)-3-hydroxyproline, 3 x (2S,4R)-4-hydroxyproline, (2S,5R)-5-hydroxylysine
  3x4Hyp-3Hyp-GlcGalHyl-COL9A3: with (2S,3S)-3-hydroxyproline, 3 x (2S,4R)-4-hydroxyproline, O5-glucosylgalactosyl-L-hydroxylysine
  3Hyp-4Hyp-COL9A3: with (2S,4R)-4-hydroxyproline, (2S,3S)-3-hydroxyproline
  3x4Hyp-GalHyl-COL9A3: with 3 x (2S,4R)-4-hydroxyproline, O5-galactosyl-L-hydroxylysine
  3x4Hyp-5Hyl-COL9A3: with 3 x (2S,4R)-4-hydroxyproline, (2S,5R)-5-hydroxylysine
  3x4Hyp-GlcGalHyl-COL9A3: with 3 x (2S,4R)-4-hydroxyproline, O5-glucosylgalactosyl-L-hydroxylysine
  3x4Hyp-COL9A3: with 3 x (2S,4R)-4-hydroxyproline
  GalHyl-COL9A3: with O5-galactosyl-L-hydroxylysine
  5Hyl-COL9A3: with (2S,5R)-5-hydroxylysine
  GlcGalHyl-COL9A3: with O5-glucosylgalactosyl-L-hydroxylysine
  Collagen alpha-1(IX) chains = any of 3x4Hyp-3Hyp-GalHyl-COL9A1, 3x4Hyp-3Hyp-5Hyl-COL9A1, 3x4Hyp-3Hyp-GlcGalHyl-COL9A1, 3x4Hyp-3Hyp-COL9A1, 3x4Hyp-GalHyl-COL9A1, 3x4Hyp-5Hyl-COL9A1, 3x4Hyp-GlcGalHyl-COL9A1, 3x4Hyp-COL9A1, GalHyl-COL9A1, 5Hyl-COL9A1, COL9A1, GlcGalHyl-COL9A1
  3x4Hyp-3Hyp-GalHyl-COL9A1: with 3 x (2S,4R)-4-hydroxyproline, (2S,3S)-3-hydroxyproline, O5-galactosyl-L-hydroxylysine
  3x4Hyp-3Hyp-5Hyl-COL9A1: with 3 x (2S,4R)-4-hydroxyproline, (2S,3S)-3-hydroxyproline, (2S,5R)-5-hydroxylysine
  3x4Hyp-3Hyp-GlcGalHyl-COL9A1: with 3 x (2S,4R)-4-hydroxyproline, (2S,3S)-3-hydroxyproline, O5-glucosylgalactosyl-L-hydroxylysine
  3x4Hyp-3Hyp-COL9A1: with 3 x (2S,4R)-4-hydroxyproline, (2S,3S)-3-hydroxyproline
  3x4Hyp-GalHyl-COL9A1: with 3 x (2S,4R)-4-hydroxyproline, O5-galactosyl-L-hydroxylysine
  3x4Hyp-5Hyl-COL9A1: with 3 x (2S,4R)-4-hydroxyproline, (2S,5R)-5-hydroxylysine
  3x4Hyp-GlcGalHyl-COL9A1: with 3 x (2S,4R)-4-hydroxyproline, O5-glucosylgalactosyl-L-hydroxylysine
  3x4Hyp-COL9A1: with 3 x (2S,4R)-4-hydroxyproline
  GalHyl-COL9A1: with O5-galactosyl-L-hydroxylysine
  5Hyl-COL9A1: with (2S,5R)-5-hydroxylysine
  GlcGalHyl-COL9A1: with O5-glucosylgalactosyl-L-hydroxylysine
  BGN:Collagen types I, VI, (IX) = complex of Collagen types I, VI, (IX), BGN
Evidence (PubMed): 11698112, 11259413, 12354766, 16293224, 17635036, 7852349

Step 10. AGRN binds Laminins with gamma-1 subunit
Inputs: AGRN(30-2068) + Laminins with gamma-1
Outputs: AGRN:Laminins with gamma-1
Takes place in: extracellular region
Agrin (AGRN) is a large (>400 kDa) multi-domain heparan sulfate proteoglycan found in basement membranes. It is a critical organizer of postsynaptic differentiation at the skeletal neuromuscular junction; synaptogenesis is profoundly disrupted in its absence (Gautam et al. 1996). Two alternate N-termini exist with differential expression, tissue localization and function. The predominant longer LN form (Burgess et al. 2000) starts with a secretion signal sequence and a laminin-binding domain (Denzer et al. 1995, Kammerer et al. 1999); the shorter SN form associates with the plasma membrane (Burgess et al. 2000, Neumann et al. 2001). Following the SN or LN regions are 8 follistatin repeats, known to bind growth factors and inhibit proteases in other proteins. The central region has two repeats homologous to domain III of laminin. The C-terminal portion, which is responsible for the molecule's known signalling functions, contains four EGF repeats and three LG (G) domains homologous to those found in laminin alpha chains, neurexins and slits (Timpl et al. 2000).
The N-terminus of the LN form of AGRN binds to the laminin gamma1 subunit (Denzer et al. 1997, Kammerer et al. 1999, Mascarenhas et al. 2003). This may indirectly bind AGRN to integrins on the cell surface (Bezakova & Ruegg 2003).
Where:
  Laminins with gamma-1 = any of Laminin-1, Laminin-3, Merosin, Laminin-4, Laminin-6, Laminin-7, Laminin-8, Laminin-9, Laminin-511, Laminin-11
  Laminin-1 = complex of LAMC1, LAMB1, LAMA1
  Laminin-3 = complex of LAMC1, LAMB2, LAMA1
  Merosin = complex of LAMC1, LAMB1, LAMA2
  Laminin-4 = complex of LAMC1, LAMB2, LAMA2
  Laminin-6 = complex of LAMC1, LAMA3, LAMB1
  Laminin-7 = complex of LAMC1, LAMA3, LAMB2
  Laminin-8 = complex of LAMC1, LAMB1, LAMA4
  Laminin-9 = complex of LAMC1, LAMB2, LAMA4
  Laminin-511 = complex of LAMC1, LAMA5, LAMB1
  Laminin-11 = complex of LAMC1, LAMA5, LAMB2
  AGRN:Laminins with gamma-1 = complex of AGRN(30-2068), Laminins with gamma-1
Evidence (PubMed): 11161480, 9151673, 11018052, 12554653, 10581249, 8653788, 12671652, 10963991

Step 11. Tenascins C, R, (X, N) bind fibronectin matrix
Inputs: Tenascins C, R, (X, N) + Fibronectin matrix
Outputs: Tenascins C, R, (X, N):Fibronectin matrix
Takes place in: extracellular region
Tenascins are a family of 4 oligomeric extracellular glycoproteins, tenascin (TN) C, R, X, and N (also called W). In rotary shadowing images TNC is seen as a symmetrical structure called a hexabrachion (Erickson & Iglesias 1984). This hexamer is formed from initial trimers (Kammerer et al. 1988). All members of the family are believed able to form trimers but only C, R and N have the extra cysteine required for form hexamers. All have amino-terminal heptad repeats, epidermal growth factor (EGF)-like repeats, fibronectin type III domain repeats, and a carboxyl-terminal fibrinogen-like globular domain (Hsia & Schwartzbauer 2005). TNC was the first to be discovered and is the best characterised. Its subunits vary greatly in size due to glycosylation and splicing isoforms (Joester & Faissner 1999). During embryonic development TNC is expressed in neural, skeletal, and vascular tissues. In adults it is detectable only in tendon and tissues undergoing remodeling processes such as wound repair and neovascularization, or in pathological processes such as inflammation and tumorigenesis. TNR forms dimers and trimers (Norenberg et al. 1992) and is expressed only in the central nervous system. TNC and TNR-null mice (single and double knock-outs) have surprisingly normal gross phenotypes, but exhibit behavioural and wound healing abnormalities (Mackie & Tucker 1999, Montag-Sallaz & Montag 2003). TNX is the largest member of the family and is widely expressed during development, but in adults is limited to musculoskeletal, cardiac, and dermal tissue. It can form trimers, though it lacks the amino-terminal cysteine residues involved in hexamer formation. It is clearly associated with a variant of a heritable connective tissue disorder known as Ehler-Danlos Syndrome, which is associated with fibrillar collagen defects (Burch et al. 1997, Mao et al. 2002). TNY is thought to be an avian orthologue of TNX (Chiquet-Ehrismann 2004). TNN, first identified in zebrafish (Weber et al. 1998), is the least well characterized member of the tenascin family. It forms hexamers (Degen et al. 2007) and is expressed in developing skeletal tissue and neural crest cells, a pattern that partially overlaps with TNC.
TNC and TNR bind with high affinity to fibronectin (FN) (Chiquet-Ehrismann et al. 1991, Chung et al. 1995, Chung & Erickson 1997, Hauzenberger et al. 1999, Ingham et al. 2004, To & Midwood 2011, Pesheva et al. 1994), modulating the cell adhesion function of FN either by binding or restricting access of FN to integrin binding sites (Lightner & Erickson 1990) or by binding to cell receptors and altering their responsiveness to FN (Prieto et al. 1992, Fischer et al. 1997). The interaction of Tenascin and FN impacts tissue structure by controlling the assembly, maintenance, and turnover of the ECM at the cell surface (To & Midwood 2010).
Where:
  Tenascins C, R, (X, N):Fibronectin matrix = complex of Tenascins C, R, (X, N), Fibronectin matrix
Evidence (PubMed): 7499434, 19838819, 9552162, 1725601, 9553121, 15094113, 15123658, 1375037, 10358070, 6482952, 9288108, 15932878, 10359097, 10842355, 12882316, 20708078, 7527058, 10547346, 17909022, 9224768, 21324901, 1383239, 11925569, 9217327, 1695220

Step 12. DSPP(463-1301) binds
Inputs: Integrin alphaVbeta1 [plasma membrane] + DSPP(463-1301) [extracellular region]
Outputs: DSPP(463-1301):Integrin alphaVbeta1 [plasma membrane]
DPP (also called “phosphophoryn”) is a highly acidic protein and is the major noncollagenous matrix component of dentin (13,–,15). The molecule is so-called because it is considered to be a “phosphate carrier” (16). DPP is exceedingly rich in aspartic acid and serine residues ((DSS)n), and about 90% of the serine residues are phosphorylated (17, 18). This enables DPP to have a strong affinity for calcium ion, and thus it significantly promotes the growth of hydroxyapatite crystals when bound to collagen fibrils in vitro.
Where:
  Integrin alphaVbeta1 = complex of ITGB1, ITGAV(31-1048)
  DSPP(463-1301):Integrin alphaVbeta1 = complex of Integrin alphaVbeta1, DSPP(463-1301)
Evidence (PubMed): 22134916

Step 13. VTN binds collagens I, IV and VI
Inputs: Collagen type I,IV,VI + VTN
Outputs: VTN:Collagen type I,IV,VI
Takes place in: extracellular region
Vitronectin (VTN) is a major plasma glycoprotein of 75 kDa, circulating at approximately 0.2 mg/ml in humans. It interacts with collagen types I, II, III, IV, V, and VI (Gebb et al. 1986). Deglycosylation enhances VTN binding to collagen and is associated with VTN multimerization (Uchibori-Iwaki et al. 2000, Sano et al. 2007).
Where:
  Collagen type I,IV,VI = any of Collagen type I fibril, Collagen type VI fibril, Collagen IV
  Collagen IV = any of Collagen type IV alpha1.alpha1.alpha2 network, Collagen type IV alpha1.alpha2.alpha5.alpha6 network, Collagen type IV alpha3.alpha4.alpha5 network
  VTN:Collagen type I,IV,VI = complex of Collagen type I,IV,VI, VTN
Evidence (PubMed): 10988248, 17369286, 2430969

Step 14. Dentin matrix protein 1 binds integrin alphaVbeta3
Inputs: Integrin alphaVbeta3 [plasma membrane] + DMP1 [extracellular region]
Outputs: DMP1:Integrin alphVbeta3 [plasma membrane]
Dentin matrix phosphoprotein 1 (DMP1) is a non-collagenous, acidic extracellular matrix protein expressed chiefly in bone and dentin. DMP1 acts via interaction with alphaVbeta3 integrin (Wu et al. 2011).
Where:
  Integrin alphaVbeta3 = complex of ITGB3, ITGAV(31-1048)
  DMP1:Integrin alphVbeta3 = complex of Integrin alphaVbeta3, DMP1
Evidence (PubMed): 21642437

Step 15. TNC binds Integrin alphaVbeta3, alphaVbeta6, alpha2beta1, alpha7beta1, alpha8beta1, alpha9beta1, alphaXbeta1
Inputs: Integrin alphaVbeta3, alphaVbeta6, alpha2beta1, alpha7beta1, alpha8beta1, alpha9beta1, alphaXbeta1 [plasma membrane] + Tenascin-C hexamer [extracellular region]
Outputs: TNC:Integrin alphaVbeta3, alphaVbeta6, alpha2beta1, alpha7beta1, alpha8beta1, alpha9beta1, alphaXbeta1 [plasma membrane]
Tenascins are a family of 4 oligomeric extracellular glycoproteins, tenascin (TN) C, R, X, and W. In rotary shadowing images TNC is seen as a symmetrical structure called a hexabrachion (Erickson & Iglesias 1984). This hexamer is formed from initial trimers (Kammerer et al. 1988). All members of the family are believed able to form trimers but only C, R and W have the extra cysteine required for form hexamers. All have amino-terminal heptad repeats, epidermal growth factor (EGF)-like repeats, fibronectin type III domain repeats, and a carboxyl-terminal fibrinogen-like globular domain (Hsia & Schwartzbauer 2005). TNC was the first family member to be discovered and is the best characterised (Midwood et al. 2011). Its subunits vary greatly in size (between 190 and 330 kDa of the tenascin-C monomer) due to glycosylation and splicing isoforms (Joester & Faissner 1999). During embryonic development TNC is expressed in neural, skeletal, and vascular tissues. In adults it is detectable only in tendon and tissues undergoing remodeling processes such as wound repair and neovascularization, or in pathological processes such as inflammation and tumorigenesis (Midwood & Orend, 2009).
TNC binds several integrins including alpha2beta1 (Sriramararo et al. 1993), alphaVbeta6 (Yokosaki et al. 1996), alphaVbeta3 (Sriramararo et al. 1993, Yokosaki et al. 1996), alpha9beta1 (Yokosaki et al. 1996), alphaXbeta1 (Probstmeier & Peshva 1999), alpha8beta1 (Schnapp 1995) and alpha7beta1 (Mercado et al. 2004).
Where:
  Integrin alphaVbeta3, alphaVbeta6, alpha2beta1, alpha7beta1, alpha8beta1, alpha9beta1, alphaXbeta1 = any of Integrin alphaVbeta3, Integrin alphaVbeta6, ITGA2:ITGB1, Integrin alpha7beta1, Integrin alpha8beta1, Integrin alpha9beta1, Integrin alphaXbeta1
  Integrin alphaVbeta6 = complex of ITGB6, ITGAV(31-1048)
  ITGA2:ITGB1 = complex of ITGB1, ITGA2
  Integrin alpha7beta1 = complex of ITGB1, ITGA7(34-1181)
  Integrin alpha8beta1 = complex of ITGB1, ITGA8(39-1063)
  Integrin alpha9beta1 = complex of ITGA9, ITGB1
  Integrin alphaXbeta1 = complex of ITGB1, ITGAX
  TNC:Integrin alphaVbeta3, alphaVbeta6, alpha2beta1, alpha7beta1, alpha8beta1, alpha9beta1, alphaXbeta1 = complex of Integrin alphaVbeta3, alphaVbeta6, alpha2beta1, alpha7beta1, alpha8beta1, alpha9beta1, alphaXbeta1, Tenascin-C hexamer
Evidence (PubMed): 8798654, 9553121, 10358070, 6482952, 9949188, 15932878, 21818551, 19838819, 7693733, 14715956, 7559467

Step 16. Aggrecan binds Hyaluronan and HAPLN1
Inputs: HAPLN1 + ACAN + HA polymer
Outputs: Aggrecan:HA:HAPLN1
Takes place in: extracellular region
In articular cartilage the major non-fibrous macromolecules are aggrecan, hyaluronan (HA) and hyaluronan and proteoglycan link protein 1 (HAPLN1). The high negative charge density of these molecules leads to the binding of large amounts of water (Bruckner 2006). HA is bound by large aggregating proteoglycans (the hyalectans). Aggrecan (ACAN) is predominantly expressed in cartilage, versican is widely distributed, while brevican and neurocan are largely restricted to nervous tissues. ACAN is ~90% carbohydrate. The core protein is highly glycosylated, mostly by the glycosaminoglycan (GAG) chains chondroitin sulphate (CS) and keratan sulphate (KS). Each ACAN molecule has ~100 CS chains of around 20 kDa and ~60 KS chains of 5-15 kDa. CS is attached to an extended domain between globular domains 2 and 3, while KS is widely distributed. The core protein also contains sites for the attachment of N-linked and O-linked oligosaccharides (Nilsson et al. 1982).
The G1 N-terminal domain of ACAN has a lectin-like binding site with high affinity for HA (Watanabe et al. 1997, Hardingham 2006). HA is a long unbranched, unsulphated GAG synthesized free from protein attachment by three HA synthases (Spicer & McDonald 1998). It has an average molecular weight of several million Da. HA content steadily rises in aging cartilage and can reach 10% of the total GAG. ACAN, HA and the small glycoprotein HAPLN1, known as Link protein, are found in huge multi-molecular aggregates comprised of numerous ACAN monomers non-covalently bound to HA, stabilized by HAPLN1 which forms a ternary complex with the G1 domain of ACAN and HA (Ratcliffe & Hardingham 1983, Grover & Roughley 1994, Kiani et al. 2002).
Where:
  Aggrecan:HA:HAPLN1 = complex of HAPLN1, ACAN, HA polymer
Evidence (PubMed): 8002934, 9442026, 11942407, 6193777, 9346959, 7107637

Step 17. HSPG2 (perlecan) binds alpha-dystroglycan
Inputs: HSPG2(22-4391) [extracellular region] + Dystroglycan [plasma membrane]
Outputs: HSPG2:Dystroglycan [plasma membrane]
HSPG2 (perlecan) is a modular proteoglycan primarily located in the basement membranes of vascularized tissues. It is involved in several developmental processes, both during embryogenesis and in human disease such as cancer and diabetes (Iozzo et al. 1994). Domain V of the core protein binds alpha-dystroglycan (Talts et al. 1999), which in vivo forms a membrane-associated heterodimer with beta-dystroglycan (Peng et al. 1998).
Where:
  Dystroglycan = complex of DAG1(30-653), DAG1(654-895)
  HSPG2:Dystroglycan = complex of HSPG2(22-4391), Dystroglycan
Evidence (PubMed): 10022829, 9791728

Step 18. VTN binds integrins
Inputs: VTN [extracellular region] + VTN-binding integrins [plasma membrane]
Outputs: Vitronectin:VTN-binding integrins [plasma membrane]
Integrin alphaVbeta3 is sometimes referred to as the 'vitronectin receptor'. Vitronectin interacts with integrins alphaVbeta1 (Marshall et al. 1995), alphaVbeta3 (Pytela et al. 1985, Boettiger et al. 2001), alphaVbeta5 (Panetti & McKeown-Longo 1993) and alpha2b beta3 (Pytela et al. 1986) through Arg-Gly-Asp (RGD) cell binding sequences.
Endothelial cells lining the microvascular wall form a semi-permeable barrier to the movement of blood components. The attachment of endothelial cells to the extracellular matrix (ECM) is largely mediated by transmembrane integrins which recognize short sequence motifs such as Arg-Gly-Asp (RGD) in many ECM proteins.
Integrin alpha5beta1 and alphaVbeta3 bind to the ECM proteins fibronectin and vitronectin respectively. Both are critical for the establishment and stabilization of endothelial monolayers (Cheng & Kramer 1989). Synthetic peptides that compete with ECM proteins for the integrins or antibodies directed against alpha5beta1 and alphaVbeta3 cause endothelial cell detachment (Hayman et al. 1985, Pierschbacher & Ruoslahti 1987).
Where:
  VTN-binding integrins = any of Integrin alphaVbeta1, Integrin alphaVbeta3, Integrin alphaVbeta5, αIIbβ3
  Integrin alphaVbeta5 = complex of ITGAV(31-1048), ITGB5
  αIIbβ3 = complex of ITGA2B(32-1039), ITGB3
  Vitronectin:VTN-binding integrins = complex of VTN, VTN-binding integrins
Evidence (PubMed): 7542669, 2469686, 11423542, 3693352, 2420006, 2581980, 7685013, 2412224

Step 19. AGRN binds NCAM1, PTPRS
Inputs: NCAM1, PTPRS [plasma membrane] + AGRN(30-2068) [extracellular region]
Outputs: AGRN:NCAM1, PTPRS [plasma membrane]
Several agrin (AGRN) ligands require the presence of heparan-sulfate sidechains and are probably mediated by them. Membrane-associated AGRN ligands include the neural cell adhesion molecule NCAM1 (Burg et al. 1995, Tsen et al. 1995, Cole & Halfter 1996 - represented in REACT_19071) and receptor protein tyrosine phosphatase sigma (PTPRS) (Aricescu et al. 2002).
Where:
  NCAM1, PTPRS = any of NCAM1, PTPRS
  AGRN:NCAM1, PTPRS = complex of NCAM1, PTPRS, AGRN(30-2068)
Evidence (PubMed): 7852425, 7674377, 9117266, 11865065

Step 20. VTN binds SERPINE1
Inputs: SERPINE1 + VTN
Outputs: VTN:SERPINE1
Takes place in: extracellular region
The somatomedin B domain of vitronectin (VTN) binds to and stabilizes plasminogen activator inhibitor-1 (PAI1) (Declerck et al. 1988). PAI1 is the principal physiological inhibitor of both tissue (tPA) and urokinase (uPA) plasminogen activators and a key regulator of the fibrinolytic system; the stabilization of PAI1 by VTN thereby regulates proteolysis of fibrin (Zhou et al. 2003). Elevated PAI1 activity is associated with coronary thrombosis (Hamsten et al. 1987) and poor prognosis in many cancers.
Where:
  VTN:SERPINE1 = complex of SERPINE1, VTN
Evidence (PubMed): 1376317, 12808446, 2885513, 2459123

Step 21. VTN binds collagens II, III and V
Inputs: VTN + Collagen types II, III, V
Outputs: VTN:Collagen types II,III,V
Takes place in: extracellular region
Vitronectin (VTN) is a major plasma glycoprotein of 75 kDa, circulating at approximately 0.2 mg/ml in humans. It interacts with collagen types I, II, III, IV, V, and VI (Gebb et al. 1986). Deglycosylation enhances VTN binding to collagen and is associated with VTN multimerization (Uchibori-Iwaki et al. 2000, Sano et al. 2007).
Where:
  Collagen types II, III, V = any of Collagen type II fibril, Collagen type III fibril, Collagen V
  VTN:Collagen types II,III,V = complex of VTN, Collagen types II, III, V
Evidence (PubMed): 10988248, 17369286, 2430969

Step 22. COMP binds collagen, fibronectin, aggrecan and matrilins
Inputs: COMP interactors + COMP pentamer
Outputs: COMP pentamer:COMP interactors
Takes place in: extracellular region
Cartilage oligomeric matrix protein (COMP, thrombospondin-5) is a 524-kDa pentameric glycoprotein expressed primarily in cartilage, tendon, ligament and synovium. In adult cartilage, COMP is located primarily in the inter-territorial matrix between chondrocytes (Murphy et al. 1999). The mature protein is pentameric with each monomer linked to its neighbour by a disulphide bond, located at the amino terminus of the protein (Hedbom et al. 1992, Morgelin et al. 1992). COMP binds directly to collagen types I, II and IX (Rosenberg et al. 1998, Thur et al. 2001) at the fibril periphery. In addition it binds fibronectin (FN1) (Di Cesare et al. 2002), matrilins 1, 3 and 4 (Mann et al. 2004), and through the glycosaminoglycans heparan sulphate and chondroitin sulphate to aggrecan (Hauser et al. 1996, Chen et al. 2007).
Mutations in COMP lead to pseudoachondroplasia and multiple epiphyseal dysplasia (Jackson et al. 2012). COMP binding to FN1 and probably to other partners requires the presence of the divalent cations Ca2+, Mg2+ or Mn2+. Each COMP subunit binds approximately 10 calcium ions (Chen et al. 2000).
Where:
  COMP interactors = any of Collagen type I fibril, Collagen type II fibril, MATN1, MATN3, MATN4, ACAN
  COMP pentamer = complex of 5 COMP
  COMP pentamer:COMP interactors = complex of COMP interactors, COMP pentamer
Evidence (PubMed): 9685393, 1556121, 21922596, 8943283, 17588949, 11084047, 10601736, 1556122, 10852928, 15075323, 12225811

Step 23. SLRPs bind TGF Beta
Inputs: SLRPs + TGF beta
Outputs: SLRPs:TGF beta
Takes place in: extracellular region
Small leucine rich repeat proteoglycans (SLRPs) are a family of extracellular glycoproteins that includes decorin (DCN), biglycan (BGN), fibromodulin, lumican and asporin (Hedbom & Heinegard 1993, Ezura et al. 2000, Schaefer & Iozzo 2008, Iozzo & Schaefer 2010). DCN inhibits cellular proliferation in a TGF-Beta-dependent manner in Chinese hamster ovary (CHO) cells (Yamaguchi et al. 1990), arterial smooth muscle cells (Fischer et al. 2001), human hepatic stellate cells (Shi et al. 2006) and fibroblasts (Zhang et al. 2007). DCN, BGN and fibromodulin can all bind to TGF-Beta (Hildebrand 1994). Binding is mediated by the leucine rich repeat suggesting that all members of the SLRP family have TGF-beta binding capability (Schönherr et al. 1998). DCN has independent binding sites for collagen and TGF-Beta (Schönherr et al. 1998, Cabello-Verrugio et al. 2012). DCN binding is thought to sequester TGF-Beta extracellularly, thereby diminishing its biological activity (Markmann et al. 2000). DCN treatment has beneficial effects in fibrotic disorders involving TGF-Beta overproduction (Border et al. 1992; Kolb et al. 2001, Baghy et al. 2012). BGN attenuates the proliferative actions of TGF-beta1 on fibroblasts (Kobayashi et al. 2003). DCN and BGN appear to mediate crosstalk between Toll-like receptors (TLRs), NOD-like receptors (NLRs) and transforming growth factor Beta (TGFBeta) receptors (reviewed in Moreth et al. 2012).
Where:
  SLRPs = any of DCN, BGN, KS(2)-FMOD, LUM, ASPN
  KS(2)-FMOD: with N4-(N-acetylamino)glucosyl-L-asparagine
  TGF beta = any of TGFB1, TGFB2, TGFB3
  SLRPs:TGF beta = complex of SLRPs, TGF beta
Evidence (PubMed): 20840584, 11076963, 11348874, 1280332, 17374457, 18463092, 11102752, 8262971, 8093006, 9675033, 22203668, 17067743, 22580469, 22260996, 12969135, 2374594, 11350814

Participating genes (56): ACAN, AGRN, ASPN, BCAN, BGN, COL9A1, COL9A2, COL9A3, COMP, DAG1, DCN, DMP1, DSPP, FMOD, HAPLN1, HSPG2, IBSP, ITGA2, ITGA2B, ITGA7, ITGA8, ITGA9, ITGAV, ITGAX, ITGB1, ITGB3, ITGB5, ITGB6, LAMA1, LAMA2, LAMA3, LAMA4, LAMA5, LAMB1, LAMB2, LAMC1, LRP4, LUM, MATN1, MATN3, MATN4, MUSK, NCAM1, NCAN, PTPRS, SERPINE1, SPARC, TGFB1, TGFB2, TGFB3, TNC, TNN, TNR, TNXB, VCAN, VTN